top2a (ZFIN:ZDB-GENE-030131-2453)
GO-CAM causal activity model. Organism: Danio rerio.

Annotated activities:
- top2a has ATP-dependent activity, acting on DNA [GO_REF:0000024]
- top2a has DNA topoisomerase type II (double strand cut, ATP-hydrolyzing) activity [GO_REF:0000024]
- top2a acts causally upstream of or within DNA topological change [GO_REF:0000024]
- top2a acts causally upstream of or within chromosome segregation [GO_REF:0000024]
- top2a acts causally upstream of or within animal organ regeneration [PMID 19380487]
- top2a acts causally upstream of or within positive regulation of transcription by RNA polymerase II [GO_REF:0000024]
- top2a acts causally upstream of or within chromosome condensation [GO_REF:0000024]
Other statements:
- top2a (located in nucleus) [GO_REF:0000024]
- top2a (part of DNA topoisomerase type II (double strand cut, ATP-hydrolyzing) complex) [GO_REF:0000024]